tricarballylate (cpd16654) in ModelSEED biochemistry

formula C6H5O6, charge -3, mass 173.0; SMILES O=C([O-])CC(CC(=O)[O-])C(=O)[O-]; InChIKey KQTIIICEAUMSDG-UHFFFAOYSA-K

Synonyms: 1,2,3-propanetricarboxylate; 1,2,3-propanetricarboxylic acid; Propane-1,2,3-tricarboxylate; beta-carboxyglutaric acid; propane 1,2,3-tricarboxylic acid; propane-1,2,3-tricarboxylate; tricarballylic acid; tricarballylic acid(3-)

KEGG C19806; MetaCyc CPD-3571; ChEBI 62517; BiGG tcb

Formed in:
- H+ [outside] + tricarballylate [third compartment] <=> H+ [inside] + tricarballylate [inside] (rxn12444)
- H+ [outside] + tricarballylate [outside] <=> H+ [inside] + tricarballylate [inside] (rxn12588)
- 2 H2O + Fumonisin B1 => 2 H+ + 2 tricarballylate + Aminopentol (rxn16519, EC 3.1.1.87)
- cis-Aconitate + FADH2 => FAD + tricarballylate (rxn57859)
Consumed in:
- Q + tricarballylate <=> cis-Aconitate + QH2 (rxn12302)
- Ubiquinone-8 + tricarballylate => cis-Aconitate + Ubiquinol-8 (rxn12500)